Organisms with evidence: Methanococcus aeolicus, Saccharomyces cerevisiae, Pseudomonas aeruginosa, Escherichia coli str. K-12 substr. MG1655, Arabidopsis thaliana
Source: MetaCyc

Reaction steps:
1. L-leucine + 2-oxoglutarate <=> L-glutamate + 4-methyl-2-oxopentanoate (EC 2.6.1.6, 2.6.1.42)
   enzyme: L-leucine:2-oxoglutarate aminotransferase [Methanococcus aeolicus], encoded by ilvE (A6UWA0)
   enzyme: L-leucine:2-oxoglutarate aminotransferase [Saccharomyces cerevisiae], encoded by BAT1 (YHR208W)
   enzyme: L-leucine:2-oxoglutarate aminotransferase [Pseudomonas aeruginosa], encoded by ilvE (PA5013)
   enzyme: leucine aminotransferase [Escherichia coli], encoded by tyrB (b4054); cofactors: pyridoxal 5'-phosphate; inhibited by L-tyrosine, 3-methyl-2-oxobutanoate, L-leucine; located in cytosol
   enzyme: L-leucine:2-oxoglutarate aminotransferase [Arabidopsis thaliana], encoded by TAA1 (At1g70560); located in cytoplasm
   enzyme: leucine transaminase [Escherichia coli], encoded by ilvE (b3770); cofactors: pyridoxal 5'-phosphate; located in cytosol
2. 4-methyl-2-oxopentanoate + coenzyme A + 2 oxidized ferredoxin [iron-sulfur] cluster <=> isovaleryl-CoA + CO2 + 2 reduced ferredoxin [iron-sulfur] cluster + H+ (EC 1.2.7.7)
   no enzyme is linked to this step in the database
3. isovaleryl-CoA + H2O => isovalerate + coenzyme A + H+
   no enzyme is linked to this step in the database

Genes (4): ilvE, BAT1, tyrB, TAA1

This is the pathway L-leucine degradation V (oxidative Stickland reaction)

Identifier: PWY-8185
Synonyms: L-leucine fermentation
Pathway class: L-leucine Degradation; Stickland Fermentation (Oxidative Branch)
Expected taxonomic range: Bacteria; Archaea
